# Medrysone
Organism: Homo sapiens

Receptors in cell-cell communication lists:
1. NR3C1 (Glucocorticoid receptor): listed by MetaLinksDB; metabolite binding; score 800; metabolite activation